N-acetylglucosaminylphosphatidylinositol deacetylase
Rhea reaction RHEA:11660

Enzyme classification: EC 3.5.1.89, N-acetylglucosaminylphosphatidylinositol deacetylase
Equation: a 6-(N-acetyl-alpha-D-glucosaminyl)-1-(1,2-diacyl-sn-glycero-3-phospho)-1D-myo-inositol + H2O = a 6-(alpha-D-glucosaminyl)-1-(1,2-diacyl-sn-glycero-3-phospho)-1D-myo-inositol + acetate
Left side:
- a 6-(N-acetyl-alpha-D-glucosaminyl)-1-(1,2-diacyl-sn-glycero-3-phospho)-1D-myo-inositol [6-(N-acetyl-α-D-glucosaminyl)-1-phosphatidyl-1D-myo-inositol(1−)]: CHEBI:57265; formula C19H29NO18PR2, charge -1; SMILES [1*]C(=O)O[C@H](COC([2*])=O)COP(=O)([O-])O[C@@H]1[C@H](O)[C@H](O)[C@@H](O)[C@H](O)[C@H]1O[C@H]1O[C@H](CO)[C@@H](O)[C@H](O)[C@H]1NC(C)=O
- H2O [water]: CHEBI:15377; formula H2O, charge 0; SMILES O
Right side:
- a 6-(alpha-D-glucosaminyl)-1-(1,2-diacyl-sn-glycero-3-phospho)-1D-myo-inositol [6-(α-D-glucosaminyl)-1-phosphatidyl-1D-myo-inositol zwitterion]: CHEBI:57997; formula C17H28NO17PR2, charge 0; SMILES *C(=O)OC[C@H](COP(=O)([O-])O[C@@H]1[C@H](O)[C@H](O)[C@@H](O)[C@H](O)[C@H]1O[C@H]1O[C@H](CO)[C@@H](O)[C@H](O)[C@H]1[NH3+])OC(*)=O
- acetate: CHEBI:30089; formula C2H3O2, charge -1; SMILES CC(=O)[O-]
Reaction SMILES (left to right): [1*]C(=O)O[C@H](COC([2*])=O)COP(=O)([O-])O[C@@H]1[C@H](O)[C@H](O)[C@@H](O)[C@H](O)[C@H]1O[C@H]1O[C@H](CO)[C@@H](O)[C@H](O)[C@H]1NC(C)=O.[H]O[H]>>*C(=O)OC[C@]([H])(COP(=O)([O-])O[C@@H]1[C@H](O)[C@H](O)[C@@H](O)[C@H](O)[C@H]1O[C@H]1O[C@H](CO)[C@@H](O)[C@H](O)[C@H]1[NH3+])OC(*)=O.CC(=O)[O-]
Status: approved, chemically balanced.
Gene Ontology function: GO:0000225 N-acetylglucosaminylphosphatidylinositol deacetylase activity
Cross-references: Reactome R-HSA-162857.4; MetaCyc 3.1.1.69-RXN; KEGG R03482

Enzymes curated in Swiss-Prot (8 proteins, 8 organisms):
- Homo sapiens (Human): PIGL, N-acetylglucosaminyl-phosphatidylinositol de-N-acetylase (Q9Y2B2; physiological direction left-to-right; experimental; PMID:14742432, PMID:10085243)
- Rattus norvegicus (Rat): Pigl, N-acetylglucosaminyl-phosphatidylinositol de-N-acetylase (O35790; physiological direction left-to-right; experimental; PMID:10085243)
- Saccharomyces cerevisiae (strain ATCC 204508 / S288c) (Baker's yeast): GPI12, N-acetylglucosaminyl-phosphatidylinositol de-N-acetylase (P23797; physiological direction left-to-right; experimental; PMID:10085243)
- Bos taurus (Bovine): PIGL, N-acetylglucosaminyl-phosphatidylinositol de-N-acetylase (A6QQ24; physiological direction left-to-right; by similarity)
- Dictyostelium discoideum (Social amoeba): pigl, Probable N-acetylglucosaminyl-phosphatidylinositol de-N-acetylase (Q54C64)
- Mus musculus (Mouse): Pigl, N-acetylglucosaminyl-phosphatidylinositol de-N-acetylase (Q5SX19; physiological direction left-to-right; by similarity)
- Schizosaccharomyces pombe (strain 972 / ATCC 24843) (Fission yeast): gpi12, Probable N-acetylglucosaminyl-phosphatidylinositol de-N-acetylase (Q9HDW9)
- Trichophyton mentagrophytes (strain ATCC MYA-4681 / CBS 112371) (Arthroderma benhamiae): ARB_03399, N-acetylglucosaminyl-phosphatidylinositol de-N-acetylase (D4B4K9; by similarity)

Literature: PMID:9188481, PMID:10085243, PMID:11432820, PMID:2525555
